Text mining of the figure suggests these Homo sapiens genes: TNF, IL1B, IL10, IFNG, MYD88, REL, RNASEL, WNK3

Caption: Following vaginal administration of CpG ODN or α-GalCer, Ingenuity Pathway Analysis identified “Inflammatory response” as the top bio-function network among significantly up-regulated (Q≤0.01) genes. A A network showing cellular localization and known relationships between genes involved in the inflammatory response. Genes are colored based on their induction by CpG (red), α-GalCer (blue) or both adjuvants (purple). B Key interactor genes are highlighted in A and were confirmed at the protein level by ELISA (IL-1β) and CBA (IL-6, TNF, IL-10 and IFN-γ). Results shown are pooled from two independent experiments. Bars show mean+SEM (*: p≤0.05, **: p≤0.01).
Paper: Unraveling Molecular Signatures of Immunostimulatory Adjuvants in the Female Genital Tract through Systems Biology. Madelene Lindqvist, et al. PLoS One. 2011;6(6):e20448. PMC3110186, F5
Pathway figure: Unraveling Molecular Signatures of Immunostimulatory Adjuvants in the Female Genital Tract through Systems Biology.
